EGLN3, egl-9 family hypoxia-inducible factor 3 (Homo sapiens)
============================================================

Lipid-related gene in the LIPID MAPS Proteome Database (LMP005733). Gene ID 112399. UniProt Q9H6Z9.

Synonyms: HIFP4H3; HIFPH3; PHD3
Alternate names: egl nine homolog 3; HPH-1; HPH-3; HIF-PH3; HIF prolyl hydroxylase 3; HIF-prolyl hydroxylase 3; egl nine-like protein 3 isoform; hypoxia-inducible factor prolyl hydroxylase 3; prolyl hydroxylase domain-containing protein 3
Map Location: 14q13.1
EC Number: 1.14.11.29
Catalytic Activity: Hypoxia-inducible factor-L-proline + 2- oxoglutarate + O(2) = hypoxia-inducible factor-trans-4-hydroxy-L- proline + succinate + CO(2).
Cofactor: Name=Fe(2+); Xref=ChEBI
Cofactor: Name=L-ascorbate; Xref=ChEBI
Enzyme Regulation: Activated in cardiovascular cells and Hela cells following exposure to hypoxia. Inhibited by polynitrogen compounds probably by chelation to Fe(2+) ions. {ECO
Function: Cellular oxygen sensor that catalyzes, under normoxic conditions, the post-translational formation of 4-hydroxyproline in hypoxia-inducible factor (HIF) alpha proteins. Hydroxylates a specific proline found in each of the oxygen-dependent degradation (ODD) domains (N-terminal, NODD, and C-terminal, CODD) of HIF1A. Also hydroxylates HIF2A. Has a preference for the CODD site for both HIF1A and HIF2A. Hydroxylation on the NODD site by EGLN3 appears to require prior hydroxylation on the CODD site. Hydroxylated HIFs are then targeted for proteasomal degradation via the von Hippel-Lindau ubiquitination complex. Under hypoxic conditions, the hydroxylation reaction is attenuated allowing HIFs to escape degradation resulting in their translocation to the nucleus, heterodimerization with HIF1B, and increased expression of hypoxy-inducible genes. EGLN3 is the most important isozyme in limiting physiological activation of HIFs (particularly HIF2A) in hypoxia. Also hydroxylates PKM in hypoxia, limiting glycolysis. Under normoxia, hydroxylates and regulates the stability of ADRB2. Regulator of cardiomyocyte and neuronal apoptosis. In cardiomyocytes, inhibits the anti-apoptotic effect of BCL2 by disrupting the BAX-BCL2 complex. In neurons, has a NGF-induced proapoptotic effect, probably through regulating CASP3 activity. Also essential for hypoxic regulation of neutrophilic inflammation. Plays a crucial role in DNA damage response (DDR) by hydroxylating TELO2, promoting its interaction with ATR which is required for activation of the ATR/CHK1/p53 pathway. Target proteins are preferencially recognized via a LXXLAP motif. {ECO
Induction: Induced by hypoxia in a number of cells including neutrophils and certain cancer cell lines. Up-regulated 10-fold in pancreatic cancers. {ECO
Similarity: Contains 1 Fe2OG dioxygenase domain.
Subcellular Location: Nucleus. Cytoplasm. Note=Colocalizes with WDR83 in the cytoplasm.
Subunit: Interacts with WDR83; the interaction leads to almost complete elimination of HIF-mediated reporter activity (By similarity). Interacts with BCL2 (via its BH4 domain); the interaction disrupts the BAX-BCL4 complex inhibiting the anti- apoptotic activity of BCL2. Interacts with ADRB2; the interaction hydroxylates ADRB2 facilitating its ubiquitination by the VHL-E3 ligase complex. Interacts with PAX2; the interaction targets PAX2 for destruction. Interacts with PKM; the interaction hydroxylates PKM in hypoxia. {ECO
Tissue Specificity: Widely expressed at low levels. Expressed at higher levels in adult heart (cardiac myocytes, aortic endothelial cells and coronary artery smooth muscle), lung and placenta, and in fetal spleen, heart and skeletal muscle. Also expressed in pancreas. Localized to pancreatic acini and islet cells. {ECO
KEGG pathways: HIF-1 signaling pathway; Pathways in cancer; Renal cell carcinoma
Reactome pathways: Oxygen-dependent proline hydroxylation of Hypoxia-inducible Factor Alpha
GO function: iron ion binding (IEA); L-ascorbic acid binding (IEA); peptidyl-proline 4-dioxygenase activity (IDA)
GO process: activation of cysteine-type endopeptidase activity involved in apoptotic process (IEP); apoptotic process (IEP); cellular response to DNA damage stimulus (IEA); cellular response to hypoxia (TAS); peptidyl-proline hydroxylation to 4-hydroxy-L-proline (IDA); protein hydroxylation (IDA); regulation of cell proliferation (IEP); regulation of neuron apoptotic process (ISS); regulation of transcription from RNA polymerase II promoter in response to hypoxia (TAS); response to hypoxia (IEP)
GO component: cytoplasm (IDA); cytosol (TAS); nucleoplasm (TAS); nucleus (IDA)
Domains: Oxoglutarate/iron-dependent dioxygenase; Prolyl 4-hydroxylase, alpha subunit